3-Methylbutanal (cpd04534) in ModelSEED biochemistry

formula C5H10O, charge 0, mass 86.0; SMILES CC(C)CC=O; InChIKey YGHRJJRRZDOVPD-UHFFFAOYSA-N

Synonyms: 3-methylbutyraldehyde; Isoamyl aldehyde; Isopentaldehyde; Isovaleral; Isovaleraldehyde; Isovalerylaldehyde; beta-Methylbutanal; iso-C4H9CHO

KEGG C07329; MetaCyc CPD-7031; ChEBI 16638; BiGG 3mbald

Formed in:
- NAD + Isoamyl alcohol <=> NADH + H+ + 3-Methylbutanal (rxn03955, EC 1.1.1.1, 1.1.1.265)
- NADP + Isoamyl alcohol <=> NADPH + H+ + 3-Methylbutanal (rxn03956, EC 1.1.1.265)
- 3-Methylbutanal [inside] <=> 3-Methylbutanal [outside] (rxn13201)
- H+ + 4MOP => CO2 + 3-Methylbutanal (rxn13209, EC 4.1.1.1)
- Isoamyl alcohol + NAD-P-OR-NOP <=> H+ + 3-Methylbutanal + NADH-P-OR-NOP (rxn16878, EC 1.1.1.265)